Organism: Mus musculus
Source: CORUM 5.0

Subunits:
1. Dag1
2. Dmd
3. Drp2
4. Prx
5. Utrn

Complex: L-periaxin-Drp2 complex